# yqjV to yqjU operon

Organism: Bacillus subtilis 168
Source: SubtiWiki

Genes in order:
1. yqjV (BSU_23730): unknown
2. yqjU (BSU_23740): unknown
